2,3-Bis(4-hydroxyphenyl)-1,2-propanediol (cpd09485) in ModelSEED biochemistry

formula C15H16O4, charge 0, mass 260.0; SMILES OCC(O)(Cc1ccc(O)cc1)c1ccc(O)cc1; InChIKey ABSPGUJLBOZTPT-UHFFFAOYSA-N

KEGG C13634

Formed in:
- NADH + O2 + H+ + 2,2-Bis(4-hydroxyphenyl)-1-propanol => H2O + NAD + 2,3-Bis(4-hydroxyphenyl)-1,2-propanediol (rxn04697, EC 1.14.-.-)
Consumed in:
- O2 + 2,3-Bis(4-hydroxyphenyl)-1,2-propanediol => 3 H+ + 4-Hydroxybenzoate + Resacetophenone (rxn04698, EC 1.13.-.-)
- O2 + 2,3-Bis(4-hydroxyphenyl)-1,2-propanediol => 3 H+ + 4-Hydroxybenzoate + 4-Hydroxyphenacyl alcohol (rxn34319)
- 2,3-Bis(4-hydroxyphenyl)-1,2-propanediol => 4-Hydroxybenzoate + 4-Hydroxyphenacyl alcohol (rxn39779)